TNPO1: pathway-derived functional interactions
Reactome functional interaction network. Organism: Homo sapiens.

- TNPO1 is acted on by [catalysis] MAPKAPK2.
- TNPO1 is acted on by [expression control] SP3, TFAP2A.
- TNPO1 is functionally linked, without direction, to [same complex, shared input] DCP1A, DCP2, DIS3, EXOSC1, EXOSC2, EXOSC3, EXOSC4, EXOSC5, EXOSC6, EXOSC7, EXOSC8, EXOSC9, KIF17, NUP107, NUP133, NUP160, NUP37, NUP43, NUP85, NUP98, RAN, SEC13, SEH1L, XRN1, YWHAB, ZFP36.